Caption: A proposed signalling pathway for GS-evoked pruritus. The highly accumulated GS in the epidermis of patients with AD will activate the peripheral sensory neuron to induce pruritus in the following way: (1) GS activates 5-HT2A receptor (5-HT2A) with subsequent stimulation of PLC via Gαq/11 and Gβγ complex, which in turn breaks down phosphatidylinositol 4,5-bisphosphate (PIP2) into inositol triphosphate (IP3) and diacylglycerol (DAG). DAG will then activate phosphokinase C (PKC), which leads to sensitization of TRPV4. (2) Activation of the sensitized TRPV4 can be directly facilitated by GS, which will allow a massive influx of cations from the extracellular regions, increasing a chance to induce depolarization and possibly an action potential. This GS-induced electrical signal produced in the peripheral sensory neuron will be further transmitted through the spinal cord and to the brain, where the signal can finally be perceived as pruritus
Paper: Glucosylsphingosine evokes pruritus via activation of 5-HT2A receptor and TRPV4 in sensory neurons. Babina Sanjel, et al. Br J Pharmacol. ;179(10):2193-2207. PMC9112944, F7
Pathway figure: Glucosylsphingosine evokes pruritus via activation of 5-HT2A receptor and TRPV4 in sensory neurons
